SBF2-AS1 (Homo sapiens): relations recorded in Comparative Toxicogenomics Database

SBF2-AS1 is affected by Lactic Acid [PMID 30851411]; aflatoxin B1 [PMID 27153756]; butanal [PMID 26079696]; cyclosporin A [PMID 27989131]; nickel atom [PMID 24768652, 25583101]; pentanal [PMID 26079696]; perfluorononanoic acid [PMID 32588087]; valproic acid [PMID 29154799].